adjacent thymidine-2'-deoxycytidine in DNA (cpd31568) in ModelSEED biochemistry

formula C19H23N5O17P3R2, charge -3; SMILES *OP(=O)([O-])OC[C@H]1O[C@@H](n2cc(C)c(=O)[nH]c2=O)C[C@@H]1OP(=O)([O-])OC[C@H]1O[C@@H](n2ccc(N)nc2=O)C[C@@H]1OP(=O)([O-])O*

MetaCyc CPD-20737

Formed in:
- hn + a dimer of adjacent thymidine and 2'-deoxycytidine in DNA <=> adjacent thymidine-2'-deoxycytidine in DNA (rxn44964)
- hn + a thymine-cytidine (6-4) photoproduct in DNA <=> adjacent thymidine-2'-deoxycytidine in DNA (rxn45295)